ALG2 (asparagine-linked glycosylation 2, alpha-1,3-mannosyltransferase homolog (S. cerevisiae))
Signalling relations curated in SPIKE. Organism: Homo sapiens.

- Interacts with: SEC23IP [PMID 17196169]; DAB2IP [PMID 17196169]; DAPK1 (Y2H) [PMID 16132846]; PLSCR4 [PMID 18256029]; MAPK1IP1L (Y2H) [PMID 16189514]; ALG2 (Y2H) [PMID 16189514]; ALG2 (Y2H) [PMID 16189514]; TAP1 (IP) [PMID 11606059]; ANXA11 [PMID 18256029]; ANXA7 [PMID 18256029]; SEC31A [PMID 17196169]; HEBP2 (Y2H) [PMID 16189514]